Possible Homo sapiens genes, matched automatically to the figure's text: G6PD, TKT, TALDO1, LDHA

Caption: A schematic representation of the PPP and glycolysis is shown. The oxidative branch of the PPP yields NADPH that can be used in biosynthetic reactions for nucleotides, lipids and antioxidant defense. The reversible non-oxidative branch produces ribose-5-phosphate from oxidative branch as well as glycolytic intermediates. Solid black arrows represent glycolytic flux, green arrows represent the oxidative branch of the PPP, and light blue arrows represent multi-step processes of non-oxidative branch of PPP. For clarity, each component of the metabolic process has been abbreviated. PPP, pentose phosphate pathway; G6PD, glucose-6-phosphate dehydrogenase; 6PGD, 6-phosphogluconate dehydrogenase; TKT, transketolase; Taldo1, transaldolase; HK, hexokinase; GLUT, glucose transporters; PFK1, phosphofructokinse-1; PGM, phosphoglyceratemutase; PKM2, pyruvate kinase (PK)-M2; LDHA, lactate dehydrogenase A; FBP, fructose-1,6-bisphosphate; PEP, phosphoenolpyruvate
Paper: Regulation of the pentose phosphate pathway in cancer. Peng Jiang, et al. Protein Cell. 2014 Aug;5(8):592-602. PMC4112277, F1
Pathway figure: The PPP and glycolysis is shown
